Taxa-4(20),11(12)-dien-5alpha-ol (cpd08693) in ModelSEED biochemistry

formula C20H32O, charge 0, mass 288.0; SMILES C=C1[C@H]2C[C@@H]3CCC(C)=C(CC[C@]2(C)CC[C@@H]1O)C3(C)C; InChIKey QHDGSWAXTYWVOP-ZNWBIBPKSA-N

Synonyms: Taxa-4(20),11-dien-5alpha-ol; taxa-4(20),11-dien-5alpha-ol

KEGG C11895; MetaCyc TAXA-42011-DIEN-5A-OL; ChEBI 30038

Formed in:
- O2 + Taxa-4,11-diene + AH2 <=> H2O + Taxa-4(20),11(12)-dien-5alpha-ol + A (rxn07097, EC 1.14.99.37)
- O2 + Taxa-4,11-diene + Donor-H2 <=> H2O + Taxa-4(20),11(12)-dien-5alpha-ol + Acceptor (rxn17143, EC 1.14.99.37)
- O2 + Taxa-4,11-diene + Reduced flavin <=> H2O + H+ + Taxa-4(20),11(12)-dien-5alpha-ol + Flavin (rxn45526, EC 1.14.99.37)
- O2 + Taxa-4,11-diene + reduced [NADPH--hemoprotein reductase] <=> H2O + H+ + Taxa-4(20),11(12)-dien-5alpha-ol + oxidized [NADPH--hemoprotein reductase] (rxn48878)
Consumed in:
- Acetyl-CoA + Taxa-4(20),11(12)-dien-5alpha-ol <=> CoA + Taxa-4(20),11(12)-dien-5alpha-yl acetate (rxn04180, EC 2.3.1.162)
- NADPH + O2 + H+ + Taxa-4(20),11(12)-dien-5alpha-ol => H2O + NADP + Taxa-4(20),11(12)-dien-5alpha,13alpha-diol (rxn04181, EC 1.14.13.77)
- O2 + Taxa-4(20),11(12)-dien-5alpha-ol + Reduced flavin <=> H2O + H+ + Taxa-4(20),11(12)-dien-5alpha,13alpha-diol + Flavin (rxn46178, EC 1.14.14.106)
- O2 + Taxa-4(20),11(12)-dien-5alpha-ol + reduced [NADPH--hemoprotein reductase] <=> H2O + H+ + Taxa-4(20),11(12)-dien-5alpha,13alpha-diol + oxidized [NADPH--hemoprotein reductase] (rxn49240)